Arg2 (MGI:MGI:1330806)
Organism: Mus musculus
Type: Gene Ontology causal activity model

Annotated activities:
- Arg2 has arginase activity [sequence orthology: PMID 16537391]
- Arg2 acts causally upstream of or within striated muscle contraction [mutant phenotype: PMID 16537391]
Other statements:
- Arg2 (located in mitochondrion (part of brain)) [high throughput direct assay: PMID 14651853]
- Arg2 (located in mitochondrion (part of liver)) [high throughput direct assay: PMID 14651853]
- Arg2 (located in mitochondrion (part of metanephros)) [high throughput direct assay: PMID 14651853]
- Arg2 (located in mitochondrion) [high throughput direct assay: PMID 18614015]